A compound

Properties
  Formula: C20H24O4
  Exact mass: 328.1675
  Mol weight: 328.40

Name of this compound: Estra-1,3,5-(10)-trien-17-one-3-oxyacetic acid
KEGG compound C15174
Also called: 3-O-(Carboxymethyl)estrone

Cross-references
  PubChem: 17396171
  ChEBI: 79692
  NIKKAJI: J1.586.406K
